1,1,1-Trichloro-2,2-bis-(4`-chlorophenyl)ethane (DDT): biotransformation pathway (enviPath, EAWAG-BBD)

1,1,1-Trichloro-2,2-bis-(4`-chlorophenyl)ethane (DDT), the first of the chlorinated organic insecticides, is a widely distributed and persistent xenobiotic contaminant in the environment. DDT is not metabolized very rapidly by animals; instead, it is deposited and stored in the fatty tissues. The biological half-life of DDT is about eight years; that is, it takes about eight years for an animal to metabolize half of the amount it assimilates. If ingestion continues at a steady rate, DDT builds up within the animal over time. Despite being banned in the United States, DDT continues to be widely used in many developing nations. This page shows only its aerobic pathway. The anaerobic degradation of DDT is documented elsewhere in the EAWAG-BBD. The chemical structure of DDT, including aromatic and alicyclic moieties, offers a variety of possibilities for biochemical attack. Several aerobic pathways for DDT metabolism in different organisms were suggested ([http://www.ncbi.nlm.nih.gov/pubmed/9563945|Quensen et al., 1998], [http://www.ncbi.nlm.nih.gov/pubmed/9603826|Hay et al., 1998], [http://www.ncbi.nlm.nih.gov/pubmed/8117093|Nadeau et al., 1994]). Compounds in brackets were not identified but postulated based on other studies, such as those of the Biphenyl Pathway. The steps labeled A, B, C, D, E are mutiple steps whose intermediates are not identified yet. All descriptions as follows were proposed based on other similar experiments. In A, DDE is attacked by a dioxygenase at the ortho and meta positions. Such an attack would give rise to a 2,3-dihydrodiol-DDE intermediate. In B and D, 2-(4`-Chlorophenyl)-3,3-dichloropropenoate may proceed via decarboxylation to yield 1,1-dichloro-(4`-chlorophenyl)ethane. The latter will undergo oxidation of the aliphatic side chain to yield 1,1-dichloro-(4`-chlorophenyl)ethanol which is further oxidized to yield 4-Chloroacetophenone. The terminal methyl group of 1,1-dichloro-(4`-chlorophenyl)ethane may also undergo oxidation to yield phenylacetic acid. In C, the transformation of 4-Chloroacetophenone to 4-Chlorobenzaldehyde may be via complete oxidation and subsequent decarboxylation of the terminal methyl group. In E, the ring-cleavage product would be further degraded to either a C-6- or C-5-chlorinated acid, depending on where the hydrolytic cleavage takes place.